Candidate Homo sapiens genes, from OCR of the figure and alias matching: IL18, MAPK1, MAPK3, MAPK11, MAPK12, MAPK13, MAPK14, MAPK8, MAPK9, MAPK10, CRK, AIMP2, GRAP2, AHSA1, POLDIP2, PRTN3, C5, C5AR1, MAPKAPK2, PDK2, MPO

Caption: MAPK signaling pathway in the pathogenesis of AAV. ANCA activates the p38MAPK-mediated signaling pathway in human neutrophils. This signal cascade is responsible for the translocation of ANCA-specific antigens from the cytoplasmic granulosa to the neutrophil surface. This translocation enables these antigens to bind with their specific autoantibodies. IL-18 initiates ANCA-induced production of neutrophil superoxide by phosphorylating p38MAPK.
Paper: Neutrophils in ANCA-associated vasculitis: Mechanisms and implications for management. Shangqing Ge, et al. Front Pharmacol. 2022;13:957660. PMC9545605, F2
Pathway figure: Neutrophils in ANCA-associated vasculitis: Mechanisms and implications for management
